Organism: Limosilactobacillus reuteri subsp. reuteri (strain JCM 1112) (Lactobacillus reuteri)

Sub-pathway: D-glyceraldehyde 3-phosphate and acetaldehyde from 2-deoxy-alpha-D-ribose 1-phosphate
Step 1 of 2: Phosphopentomutase, gene deoB (LAR_0106), UniProt B2G590, EC 5.4.2.7
  2-deoxy-alpha-D-ribose 1-phosphate = 2-deoxy-D-ribose 5-phosphate [RHEA:27658]
  alpha-D-ribose 1-phosphate = D-ribose 5-phosphate [RHEA:18793]
  Cofactors: Mn(2+)
  Location: Cytoplasm
  Evidence for the pathway: by sequence model

Pathway: 2-deoxy-D-ribose 1-phosphate degradation (carbohydrate degradation) in Limosilactobacillus reuteri subsp. reuteri (strain JCM 1112) (Lactobacillus reuteri).
